Inca1 (MGI:MGI:2144284)
Organism: Mus musculus
Type: Gene Ontology causal activity model

Annotated activities:
- Inca1 has cyclin binding [GO_REF:0000008]
- Inca1 has cyclin-dependent protein serine/threonine kinase inhibitor activity [GO_REF:0000008]
- Inca1 acts causally upstream of or within positive regulation of apoptotic signaling pathway [PMID 21750715]
- Inca1 acts causally upstream of or within negative regulation of cyclin-dependent protein serine/threonine kinase activity [GO_REF:0000008, PMID 21540187]
- Inca1 acts causally upstream of or within negative regulation of cell population proliferation [PMID 21540187, PMID 21750715]